Text mining of the figure suggests these Homo sapiens genes: BMP2, ILK, SRC, SMAD1

Caption: Schematic view of β3 integrin–GSK3β and BMP-2–Smad cooperation. The interaction between BMP-2 and BMP-2 receptors activates αvβ3 integrin and mediate cell spreading and cell migration thanks to BMP2–FN interaction. In turn, αvβ3 is required first to allow the C-terminal phosphorylation of Smad by BMPR and second to inhibit GSK3 activity through the Src–FAK–ILK pathway. BMP receptors and β3 integrin signaling converge to control both focal adhesion dynamics and Smad signaling to couple cell migration and fate commitment.
Paper: β3 integrin–mediated spreading induced by matrix-bound BMP-2 controls Smad signaling in a stiffness-independent manner. Laure Fourel, et al. J Cell Biol. 2016 Mar 14;212(6):693-706. PMC4792076, Figure 7
Pathway figure: Schematic view of B3 integrin–GSK3B and BMP-2–Smad cooperation
